A KEGG ortholog group

[Reactions catalysed]
- (2'S)-Deoxymyxol 2'-(2,4-di-O-methyl-alpha-L-fucoside) <=> (3R,2'S)-Myxol 2'-(2,4-di-O-methyl-alpha-L-fucoside) (R07554)
- (2'S)-Deoxymyxol 2'-alpha-L-fucoside <=> (3R,2'S)-Myxol 2'-alpha-L-fucoside (R07556)
- beta-Carotene + 2 Reduced ferredoxin + H+ + Oxygen <=> beta-Cryptoxanthin + 2 Oxidized ferredoxin + H2O (R07558)
- beta-Cryptoxanthin + 2 Reduced ferredoxin + H+ + Oxygen <=> Zeaxanthin + 2 Oxidized ferredoxin + H2O (R07559)
- Echinenone + 2 Reduced ferredoxin + H+ + Oxygen <=> 3'-Hydroxyechinenone + 2 Oxidized ferredoxin + H2O (R07561)

[Pathways]
- Carotenoid biosynthesis (map00906)
- Metabolic pathways (map01100)
- Biosynthesis of secondary metabolites (map01110)

[Modules]
- Zeaxanthin biosynthesis, lycopene => beta-carotene => zeaxanthin (M01045)

Name of this ortholog: beta-carotene hydroxylase
KEGG ortholog K02294
Symbol: crtR
EC: 1.14.13.-

[Genes in model organisms]
- Synechocystis sp. PCC 6803: bhy

[Cross-references]
- COG: COG3239
- GO: 0052608

[References]
- Masamoto K et al. Beta-carotene hydroxylase gene from the cyanobacterium Synechocystis sp. PCC6803. Plant Cell Physiol 39:560-4 (1998) PMID:9664719
